One subsystem of iAM_Pf480, a genome-scale metabolic model of Plasmodium falciparum 3D7: 6 reactions and 6 genes.
The model file names no subsystems; reactions are grouped by the subsystem or pathway that their identifiers have in BiGG, VMH, KEGG or MetaCyc, so a group may be only a fragment of its pathway.

1. Glutathione-disulfide reductase (NADP), chloroplast, EC 1.8.1.7
   Oxidized glutathione + H+ + Nicotinamide adenine dinucleotide phosphate - reduced ⇌ 2 Reduced glutathione + Nicotinamide adenine dinucleotide phosphate  (chloroplast)
   Genes: GR
   Rhea 11740, 11743; KEGG R00115; MetaNetX MNXR100098

2. Glutamine synthetase, EC 6.3.1.2
   ATP + L-Glutamate + Ammonium → ADP + L-Glutamine + H+ + Phosphate  (cytosol)
   Genes: PF3D7_0922600
   Rhea 16172, 16171; KEGG R00253; MetaNetX MNXR100024

3. Glutamate synthase  NADH2, EC 1.4.1.14
   2-Oxoglutarate + L-Glutamine + H+ + Nicotinamide adenine dinucleotide - reduced → 2 L-Glutamate + Nicotinamide adenine dinucleotide  (cytosol)
   Genes: PF3D7_1435300
   Rhea 13753, 13755; KEGG R00093; MetaNetX MNXR100289

4. Glutamate dehydrogenase  NAD, EC 1.4.1.3, 1.4.1.2, 1.4.1.4
   L-Glutamate + H2O + Nicotinamide adenine dinucleotide ⇌ 2-Oxoglutarate + H+ + Nicotinamide adenine dinucleotide - reduced + Ammonium  (cytosol)
   Genes: GDH3
   Rhea 15135, 15136; KEGG R00243; MetaNetX MNXR100085

5. Glutamate dehydrogenase (NADP), EC 1.4.1.13, 1.4.1.3, 1.4.1.4
   L-Glutamate + H2O + Nicotinamide adenine dinucleotide phosphate ⇌ 2-Oxoglutarate + H+ + Nicotinamide adenine dinucleotide phosphate - reduced + Ammonium  (cytosol)
   Genes: GDH1 or GDH2
   Rhea 11613, 11614; KEGG R00248; MetaNetX MNXR100086

6. Glutamate synthase (NADPH), EC 1.4.1.13
   2-Oxoglutarate + L-Glutamine + H+ + Nicotinamide adenine dinucleotide phosphate - reduced → 2 L-Glutamate + Nicotinamide adenine dinucleotide phosphate  (cytosol)
   Genes: PF3D7_1435300
   Rhea 15503, 15501; KEGG R00114; MetaNetX MNXR100291

Genes: GR, PF3D7_0922600, GDH3, GDH1, GDH2, PF3D7_1435300

Subsystem: Glutamate metabolism